Rho kinase
Class: enzyme

Members:
- Rho associated coiled-coil containing protein kinase 1: ROCK1 (Rho associated coiled-coil containing protein kinase 1)
- Rho associated coiled-coil containing protein kinase 2: ROCK2 (Rho associated coiled-coil containing protein kinase 2)